Complex: Collagen type XXII trimer
Organism: Homo sapiens
Complex Portal accession: CPX-1763
Also called: Type XXII collagen
Assembly: Homotrimer

Fibril-associated collagen with interrupted triple helices (FACIT) that acts as a cell adhesion ligand for skin epithelial cells and fibroblasts.

Properties: Triple-helices consisting of about 1000 amino acids per chain forming a coiled coil structure. Each polypeptide forms a left-handed helix in which every third residue, glycine, comes into the centre of the superhelix.

Gene Ontology: extracellular matrix structural constituent (GO:0005201); protein binding, bridging (GO:0030674); collagen type XXII trimer (GO:1990321)

Components:
COL22A1 (Collagen alpha-1(XXII) chain, UniProt Q8NFW1), 3 copies

Evidence: biological system reconstruction evidence based on inference from background scientific knowledge used in manual assertion (ECO:0005547)
References: PMID 1916105, PMID 17876790